A KEGG ortholog group

## Pathways
Photosynthesis (map00195)
Metabolic pathways (map01100)

## Modules
Photosystem I (M00163)

## Functional classification
KEGG Orthology (KO) > Brite Hierarchies > Protein families: metabolism > Photosynthesis proteins
Photosynthesis proteins > Photosystem and electron transport system > Photosystem I (P700 chlorophyll a) [OT] > Main subunits

This ortholog is photosystem I subunit II.
KEGG ortholog K02692
Symbol: psaD

## Genes in model organisms
Arabidopsis thaliana (thale cress): PSAD-2, PSAD-1
Oryza sativa japonica (Japanese rice): 4346326
Synechocystis sp. PCC 6803: psaD

## References
Reilly P et al. Molecular cloning and sequencing of the psaD gene encoding subunit II of photosystem I from the cyanobacterium, Synechocystis sp. PCC 6803. J Biol Chem 263:17658-62 (1988) PMID:3141423 [Synechocystis]
Chitnis PR et al. Insertional inactivation of the gene encoding subunit II of photosystem I from the cyanobacterium Synechocystis sp. PCC 6803. J Biol Chem 264:18381-5 (1989) PMID:2509457 [Synechocystis]
